Thapsigargin sensitizes human esophageal cancer to TRAIL-induced apoptosis via AMPK activation
Thapsigargin sensitizes human esophageal cancer to TRAIL-induced apoptosis via AMPK activation. Zhiqiang Ma, et al. Sci Rep. 2016;6:35196. PMC5059685, F14

ER stress response could effectively sensitize human esophageal cancer to TRAIL-mediated apoptosis via TRAILRs and AMPK pathway. Details are as follows: ① Induction of ER stress with thapsigargin increases the CHOP expression, and then CHOP upregulates DR5 by combining to CHOP-binding site. Upregulation of DR5 improves the receptor number which could bond more TRAIL in ESCC cells. ② TRAIL/DR5 binding induced ESCC cells apoptosis mediated by ROS via AMPK phosphorylation. ③ Induction of ER stress can directly activate AMPK phosphorylation, which play an efficient role against ESCC cells. ESCC, esophageal squamous cell carcinoma; THA, thapsigargin; ERS, endoplasmic reticulum stress; CHOP, C/EBP-homologous protein; DR5 (i.e., Apo2), death receptor 5; TRAIL, tumor necrosis factor (TNF)-related apoptosis-inducing ligand; AMPK, adenosine monophosphate activated protein kinase; ROS, reactive oxygen species.

Text mining of the figure suggests these Homo sapiens genes: PRKAB2, TNFRSF10B, PRKAG1, PRKAG2, DDIT3, PRKAA1, TNFSF10, PRKAA2, PRKAG3, PRKAB1
